A mathematical model (Mammalia)

Compartments: cell (size 1) GO:0005623

Rules and equations
- d(v)/dt = 0.04 * v^2 + 5 * v + 140 - u + i
- d(u)/dt = a * (b * v - u)

Parameters
a = 0.03; b = 0.25; c = -60; d = 4; Vthresh = 30; i = 0; v = -64; u = -16

Events
- event_0000001: when v > Vthresh, set v = c, u = u + d
- event_0000002: when time > 10 and time < 15 or time > 80 and time < 85, set i = 1
- event_0000003: when time > 70 and time < 75, set i = -6
- event_0000004: when time >= 15 and time <= 70 or time >= 75 and time <= 80 or time >= 85, set i = 0

This is Izhikevich2004_SpikingNeurons_thresholdVariability (BioModels BIOMD0000000136).

Organism: Mammalia
Publication: PMID 15484883
Annotated as: GO:0019228

This a model from the article:
Which model to use for cortical spiking neurons?
Izhikevich EM. IEEE Trans Neural Netw.2004 Sep;15(5):1063-70. 15484883,
Abstract:
We discuss the biological plausibility and computational efficiency of some of the most useful models of spiking and bursting neurons. We compare their applicability to large-scale simulations of cortical neural networks.
The model is according to the paperWhich Model to Use for Cortical Spiking Neurons? Figure1(O) threshold variability has been reproduced by MathSBML. The ODE and the parameters values are taken from the a paper Simple Model of Spiking NeuronsThe original format of the models are encoded in the MATLAB format existed in the ModelDB with Accession number 39948 Figure1 are the simulation results of the same model with different choices of parameters and different stimulus function or events.a=0.03; b=0.25; c=-60; d=4; V=-64; u=b*V;